Possible Homo sapiens genes, matched automatically to the figure's text: PSD, PSD2, LPA

Caption: Proposed pathway showing the effects of nanopriming with MWCNT–COOH on the membrane lipid metabolism of upland boreal forest species in response to resolving seed dormancy ER = endoplasmic reticulum, LPA = lysophosphatidic, PA = phosphatidic acid, DG = diacylglycerol, PC = phosphatidylcholine, PG = phosphatidyl glycerol, PI = phosphatidylinositol, PS = phosphatidylserine, PE = phosphatidylehanolamine, MGDG = monogalactosyldiacylglycerol, DGDG = digalactosyldiacylglycerol, PGP = glycerol-3-phosphate phosphatase, EPT = ethanolamine phosphotransferase, DGD = dialkylglycine decarboxylase, PAP = phosphatidic acid phosphatase, MGDG = monoalkylglycine decarboxylase, PSD = phosphatidylserine decarboxylase, PIP 3 = 1-phosphatidylinositol-4-phosphate 5-kinase, ATS = acetyl hydrolase.
Paper: Carbon Nanoparticles Functionalized with Carboxylic Acid Improved the Germination and Seedling Vigor in Upland Boreal Forest Species. Md. Hossen Ali, et al. Nanomaterials (Basel). 2020 Jan;10(1):176. PMC7023356, F10
Pathway figure: Carbon Nanoparticles Functionalized with Carboxylic Acid Improved the Germination and Seedling Vigor in Upland Boreal Forest Species
